Protein: Icam1 (intercellular adhesion molecule 1)
Species: Mus musculus
Database: PhosphoSitePlus regulatory sites
Protein type: Cell adhesion; Immunoglobulin superfamily; Membrane protein, integral
UniProt: P13597

Modified sites with a known effect (1):
- Y518 phosphorylation: RQRKIRIyKLQKAQE | function: molecular association, regulation; intracellular localization | process: cell adhesion, induced; cytoskeletal reorganization | protein binding: Actinfilin (induced); ACTB (induced) | PMID 21474822
